Thiamine biosynthetic bifunctional enzyme (THI6, YPL214C, UniProt P41835); also called Thiamine-phosphate pyrophosphorylase, TMP pyrophosphorylase, TMP-PPASE, Hydroxyethylthiazole kinase, 4-methyl-5-beta-hydroxyethylthiazole kinase, TH kinase, THZ kinase

Organism: Saccharomyces cerevisiae S288C
EC: 2.5.1.3, 2.7.1.50
General function: Involved in catalytic activity
Specific function: Essential for thiamine biosynthesis. The kinase activity is involved in the salvage synthesis of TH-P from the thiazole

Reactions
4-amino-2-methyl-5-diphosphomethylpyrimidine + hydron + 4-methyl-5-(2-phosphonooxyethyl)thiazole => Pyrophosphate + Thiamine monophosphate
5-(2-Hydroxyethyl)-4-methylthiazole + Adenosine triphosphate => 4-methyl-5-(2-phosphonooxyethyl)thiazole + hydron + ADP
Adenosine triphosphate + 5-(2-Hydroxyethyl)-4-methylthiazole => 4-Methyl-5-(2-phosphonooxyethyl)thiazole + hydron + ADP
4-Methyl-5-(2-phosphonooxyethyl)thiazole + hydron + 4-amino-2-methyl-5-diphosphomethylpyrimidine => Pyrophosphate + Thiamine monophosphate

Pathways
Vitamin B1/Thiamine metabolism (PW002486); Thiamine metabolism (ec00730)

Metabolites
Adenosine triphosphate; 4-amino-2-methyl-5-diphosphomethylpyrimidine; Thiamine monophosphate; Pyrophosphate; 4-Methyl-5-(2-phosphonooxyethyl)thiazole; 5-(2-Hydroxyethyl)-4-methylthiazole; Thiamine(1+) monophosphate; hydron; ADP

Gene Ontology
Function: kinase activity; transferase activity, transferring alkyl or aryl (other than methyl) groups; thiamin-phosphate diphosphorylase activity; hydroxyethylthiazole kinase activity; catalytic activity; transferase activity; transferase activity, transferring phosphorus-containing groups
Process: cellular aromatic compound metabolic process; thiamin and derivative metabolic process; thiamin metabolic process; thiamin biosynthetic process; metabolic process; cellular metabolic process

References
PMID 7982968, PMID 9169875